# kelch-like protein 14
KEGG ortholog K10451
Symbol: KLHL14

## Functional classification
* KEGG Orthology (KO) > Brite Hierarchies > Protein families: genetic information processing > Ubiquitin system
* Ubiquitin system > Ubiquitin ligases (E3) > Multi subunit type E3 > Cul3 complex > Adoptor and target recognizing subunit (BTB)

## Genes in model organisms
* Homo sapiens (human): KLHL14
* Mus musculus (house mouse): Klhl14
* Rattus norvegicus (rat): Klhl14
* Danio rerio (zebrafish): klhl14

## References
* Li S et al. Kelch-like protein 14 promotes B-1a but suppresses B-1b cell development. Int Immunol 30:311-318 (2018) doi:10.1093/intimm/dxy033
